asarone
Mus musculus, Comparative Toxicogenomics Database, MeSH C012195

Interactions in context:
- asarone inhibits the reaction [Lipopolysaccharides results in increased expression of IL1B mRNA] (PMID 25066769)
- asarone inhibits the reaction [Lipopolysaccharides results in increased expression of IL6 mRNA] (PMID 25066769)
- asarone inhibits the reaction [Lipopolysaccharides results in increased phosphorylation of NFKBIA protein] (PMID 25066769)
- asarone inhibits the reaction [Lipopolysaccharides results in increased expression of NOS2 mRNA] (PMID 25066769)
- asarone inhibits the reaction [Lipopolysaccharides results in increased expression of NOS2 protein] (PMID 25066769)
- asarone inhibits the reaction [Lipopolysaccharides results in increased expression of PTGS2 mRNA] (PMID 25066769)
- asarone inhibits the reaction [Lipopolysaccharides results in increased expression of PTGS2 protein] (PMID 25066769)
- asarone inhibits the reaction [Lipopolysaccharides affects the localization of RELA protein] (PMID 25066769)
- asarone inhibits the reaction [Lipopolysaccharides results in increased expression of TNF mRNA] (PMID 25066769)

Effects on cell and tissue processes:
- asarone inhibits the reaction [Lipopolysaccharides results in increased nitric oxide biosynthetic process], in Microglia, Cell Line (PMID 25066769)
